Organism: Campylobacter fetus subsp. fetus (strain 82-40)

Sub-pathway: 1-deoxy-D-xylulose 5-phosphate from D-glyceraldehyde 3-phosphate and pyruvate
Step 1 of 1: 1-deoxy-D-xylulose-5-phosphate synthase, gene dxs (CFF8240_0264), UniProt A0RMN5, EC 2.2.1.7
  D-glyceraldehyde 3-phosphate + pyruvate + H(+) = 1-deoxy-D-xylulose 5-phosphate + CO2 [RHEA:12605]
  Cofactors: Mg(2+), thiamine diphosphate
  Function: Catalyzes the acyloin condensation reaction between C atoms 2 and 3 of pyruvate and glyceraldehyde 3-phosphate to yield 1-deoxy-D-xylulose-5-phosphate (DXP).
  Evidence for the pathway: by sequence model

Pathway: 1-deoxy-D-xylulose 5-phosphate biosynthesis (metabolic intermediate biosynthesis) in Campylobacter fetus subsp. fetus (strain 82-40).
